Pathway figure: Biosynthetic pathway of isoflavonoids and chemical structures of selected substrates
Paper: Protein Modelling Highlighted Key Catalytic Sites Involved in Position-Specific Glycosylation of Isoflavonoids. Moon Sajid, et al. Int J Mol Sci. 2023 Aug;24(15). PMC10418691, F1

Caption: Biosynthetic pathway of isoflavonoids and chemical structures of selected substrates. (A) Chalcone synthase (CHS) converts p-coumaroyl Co-A into naringenin chalcone, which is isomerized by chalcone isomerase (CHI) to produce the flavonoid structure (C6-C3-C6 backbone). Isoflavonoid synthase (IFS) and cytochrome P450 reductase (CPR) perform an aryl ring migration reaction (B-ring) to produce an isoflavonoid backbone from flavonoids. (B) Chemical structures of naringenin (NGN), genistein (GEN), biochanin-A (BCN), liquiritigenin (LQN), daidzein (DZN), and formononetin (FMN) are given. Glycosylation sites have been shown with the letter ‘G’ inside a blue (most common glycosylation sites) or a black circle (less common glycosylation sites)
